POLH (Homo sapiens): relations recorded in Comparative Toxicogenomics Database
Pathway Commons computed the links between genes from records about chemicals. Many just mean that two genes share a chemical or a treatment in the cited papers.

POLH changes the state of HPRT1 [PMID 22745795].
POLH controls expression of H2AX [PMID 22981619].
POLH has its expression controlled by INS [PMID 28628672]; MDM4 [PMID 20472715]; NOG [PMID 27188386]; POLH-AS1 [PMID 33656867]; TP53 [PMID 36634904].
POLH is affected by (-)-demecolcine [PMID 23649840]; 3-isobutyl-1-methyl-7H-xanthine [PMID 28628672]; 4,4'-sulfonyldiphenol [PMID 28628672]; Delta(9)-tetrahydrocannabinol [PMID 16597638]; PhIP [PMID 19628463]; actinomycin D [PMID 25125662]; aflatoxin B1 [PMID 19770486, 20106945, 21632981, 21641981, 22100608, 27153756]; all-trans-retinoic acid [PMID 33167477]; aristolochic acid A [PMID 33212167]; benzo[a]pyrene [PMID 19770486, 20106945, 21632981, 26238291, 27694624, 32234424]; benzo[a]pyrene diol epoxide I [PMID 27694624]; carbamazepine [PMID 24752500]; carmustine [PMID 20472715]; cisplatin [PMID 27392435]; copper(II) sulfate [PMID 19549813]; cyclosporin A [PMID 21632981, 25562108]; dexamethasone [PMID 28628672]; diclofenac [PMID 24752500]; diuron [PMID 35967413]; dorsomorphin [PMID 27188386]; doxorubicin [PMID 36634904]; ethyl methanesulfonate [PMID 23649840]; formaldehyde [PMID 23649840]; fotemustine [PMID 25125662]; hydrogen peroxide [PMID 18951874].
POLH is affected by hydroxyurea [PMID 25125662]; indometacin [PMID 28628672]; leflunomide [PMID 28988120]; lomustine [PMID 25125662]; mercury dibromide [PMID 26272509, 27188386]; methyl methanesulfonate [PMID 23649840]; nickel atom [PMID 23195993]; paracetamol [PMID 22230336, 33387578]; paraquat [PMID 23613995]; phenylmercury acetate [PMID 26272509, 27188386]; quercetin [PMID 21632981]; quercitrin [PMID 25193878]; sodium arsenite [PMID 29301061, 34032870]; tetraphene [PMID 22236718]; valproic acid [PMID 28001369].
POLH is in a complex with TP53.